L-valine biosynthesis in Sphingopyxis alaskensis (strain DSM 13593 / LMG 18877 / RB2256) (Sphingomonas alaskensis)

Class: Amino-acid biosynthesis

Sub-pathway: L-valine from pyruvate
Step 2 of 4: Ketol-acid reductoisomerase (NADP(+)), gene ilvC (Sala_1472), UniProt Q1GT37, EC 1.1.1.86
  (2R)-2,3-dihydroxy-3-methylbutanoate + NADP(+) = (2S)-2-acetolactate + NADPH + H(+) [RHEA:22068]
  (2R,3R)-2,3-dihydroxy-3-methylpentanoate + NADP(+) = (S)-2-ethyl-2-hydroxy-3-oxobutanoate + NADPH + H(+) [RHEA:13493]
  Cofactors: Mg(2+)
  Function: Involved in the biosynthesis of branched-chain amino acids (BCAA). Catalyzes an alkyl-migration followed by a ketol-acid reduction of (S)-2-acetolactate (S2AL) to yield (R)-2,3-dihydroxy-isovalerate. In the isomerase reaction, S2AL is rearranged via a Mg-dependent methyl migration to produce 3-hydroxy-3-methyl-2-ketobutyrate (HMKB). In the reductase reaction, this 2-ketoacid undergoes a metal-dependent reduction by NADPH to yield (R)-2,3-dihydroxy-isovalerate.
  Evidence for the pathway: by sequence model
Step 3 of 4: Dihydroxy-acid dehydratase, gene ilvD (Sala_1189), UniProt Q1GTW7, EC 4.2.1.9
  (2R)-2,3-dihydroxy-3-methylbutanoate => 3-methyl-2-oxobutanoate + H2O [RHEA:24809]
  (2R,3R)-2,3-dihydroxy-3-methylpentanoate => (S)-3-methyl-2-oxopentanoate + H2O [RHEA:27694]
  Cofactors: [2Fe-2S] cluster, Mg(2+)
  Evidence for the pathway: by sequence model
